RHEA:66300: an inositol-1-phosphodihydroceramide + GDP-alpha-D-mannose = an alpha-D-mannosylinositol-1-phosphodihydroceramide + GDP + H(+)

Participants:
- an inositol-1-phosphodihydroceramide [inositol-1-phosphodihydroceramide(1−)]: CHEBI:139052; formula C11H19NO11PR2, charge -1; SMILES *C[C@@H](O)[C@H](COP(=O)([O-])O[C@@H]1[C@H](O)[C@H](O)[C@@H](O)[C@H](O)[C@H]1O)NC(*)=O
- GDP-alpha-D-mannose [GDP-α-D-mannose(2−)]: CHEBI:57527; formula C16H23N5O16P2, charge -2; SMILES Nc1nc2c(ncn2[C@@H]2O[C@H](COP(=O)([O-])OP(=O)([O-])O[C@H]3O[C@H](CO)[C@@H](O)[C@H](O)[C@@H]3O)[C@@H](O)[C@H]2O)c(=O)[nH]1
- an alpha-D-mannosylinositol-1-phosphodihydroceramide [mannosyl-α-1→6-inositol-1-phosphodihydroceramide(1−)]: CHEBI:167047; formula C17H29NO16PR2, charge -1; SMILES [1*]C[C@@H](O)[C@H](COP(=O)([O-])O[C@@H]1[C@H](O)[C@H](O)[C@@H](O)[C@H](O)[C@H]1O[C@H]1O[C@H](CO)[C@@H](O)[C@H](O)[C@@H]1O)NC([2*])=O
- GDP [GDP(3−)]: CHEBI:58189; formula C10H12N5O11P2, charge -3; SMILES Nc1nc2c(ncn2[C@@H]2O[C@H](COP(=O)([O-])OP(=O)([O-])[O-])[C@@H](O)[C@H]2O)c(=O)[nH]1
- H(+) [hydron]: CHEBI:15378; formula H, charge 1; SMILES [H+]
Reaction SMILES (left to right): *C[C@@H](O)[C@H](COP(=O)([O-])O[C@@H]1[C@H](O)[C@H](O)[C@@H](O)[C@H](O)[C@H]1O)NC(*)=O.NC1=NC2=C(N=CN2[C@@H]2O[C@H](COP(=O)([O-])OP(=O)([O-])O[C@H]3O[C@H](CO)[C@@H](O)[C@H](O)[C@@H]3O)[C@@H](O)[C@H]2O)C(=O)N1>>[1*]C[C@@H](O)[C@H](COP(=O)([O-])O[C@@H]1[C@H](O)[C@H](O)[C@@H](O)[C@H](O)[C@H]1O[C@H]1O[C@H](CO)[C@@H](O)[C@H](O)[C@@H]1O)NC([2*])=O.NC1=NC2=C(N=CN2[C@@H]2O[C@H](COP(=O)([O-])OP(=O)([O-])[O-])[C@@H](O)[C@H]2O)C(=O)N1.[H+]
Status: approved, chemically balanced.
Specific form of: an inositol-1-phosphodihydroceramide + GDP-alpha-D-mannose = a mannosylinositol-1-phosphoceramide + GDP + H(+) (RHEA:55600); an inositol-1-phosphoceramide + GDP-alpha-D-mannose = an alpha-mannosylinositol-1-phosphoceramide + GDP + H(+) (RHEA:66308)

Literature: PMID:12954640
